NAD METABOLISM in Cricetulus griseus
Subsystem of iCHOv1, a genome-scale metabolic model of Cricetulus griseus. It holds 22 reactions and 17 genes.

1. Deamino-NAD+ nucleotidohydrolase (DNADDP), EC 3.6.1.22, 3.6.1.9
   Deamino-NAD+ + H2O => AMP + 2 H+ + Nicotinate D-ribonucleotide  (cytosol)
   Genes: Enpp1 or Enpp3

2. Nicotinic acid mononucleotide pyrophosphorylase (NAMNPP), EC 6.3.4.21
   ATP + H2O + Nicotinate + 5-Phospho-alpha-D-ribose 1-diphosphate <=> ADP + Nicotinate D-ribonucleotide + Phosphate + Diphosphate  (cytosol)
   Genes: Naprt

3. NAD diphosphatase (NADDP), EC 3.6.1.22, 3.6.1.9
   H2O + NAD+ => AMP + 2 H+ + NMN  (cytosol)
   Genes: Enpp3 or Enpp1

4. Nicotinamide-nucleotide amidase (NMNDA), EC 3.5.1.42
   H2O + NMN => Ammonium + Nicotinate D-ribonucleotide  (cytosol)

5. NAD kinase (NADK), EC 2.7.1.23
   ATP + NAD+ => ADP + H+ + NADP+  (cytosol)
   Genes: Nadk

6. NAD nucleosidase (NADN), EC 3.5.1.-, 3.2.2.5, 3.2.2.6
   H2O + NAD+ => ADPribose + H+ + Nicotinamide  (cytosol)

7. NMN synthetase (NMNS), EC 2.4.2.12
   H+ + Nicotinamide + 5-Phospho-alpha-D-ribose 1-diphosphate => NMN + Diphosphate  (cytosol)
   Genes: Nampt

8. Nicotinamide N methyltransferase (NNMT), EC 2.1.1.1
   S-Adenosyl-L-methionine + Nicotinamide => 1 Methylnicotinamide + S-Adenosyl-L-homocysteine  (cytosol)
   Genes: Nnmt

9. Purine nucleoside phosphorylase (PNP), EC 2.4.2.1
   Phosphate + N Ribosylnicotinamide <=> H+ + Nicotinamide + Alpha-D-Ribose 1-phosphate  (cytosol)
   Genes: Pnp

10. Nucleotide phosphatase (NP1), EC 2.4.2.1
   H+ + Nicotinate + Alpha-D-Ribose 1-phosphate => Nicotinate D-ribonucleoside + Phosphate  (cytosol)
   Genes: Pnp

11. NAD nucleosidase,extracellular (NADNe), EC 3.5.1.-, 3.2.2.5, 3.2.2.6
   H2O + NAD+ => ADPribose + H+ + Nicotinamide  (extracellular space)
   Genes: Cd38 or Bst1

12. NADP nucleosidase (NADPN), EC 3.2.2.6
   H2O + NADP+ => ADPribose 2'-phosphate + H+ + Nicotinamide  (cytosol)
   Genes: Cd38 or Bst1

13. NADP nucleosidase,extracellular (NADPNe), EC 3.2.2.6
   H2O + NADP+ => ADPribose 2'-phosphate + H+ + Nicotinamide  (extracellular space)
   Genes: Cd38 or Bst1

14. Nicotinate-mononucleotide adenylyltransferase (NADS2), EC 6.3.5.1
   ATP + Deamino-NAD+ + L-Glutamine + H2O => AMP + L-Glutamate + H+ + NAD+ + Diphosphate  (cytosol)
   Genes: Nadsyn1

15. Nicotinamide nucleotide adenylyltransferase  mitochondrial (NMNATm), EC 2.7.7.18, 2.7.7.1
   ATP + H+ + NMN <=> NAD+ + Diphosphate  (mitochondria)
   Genes: Nmnat3

16. NMN synthetase, nuclear (NMNSn), EC 2.4.2.12
   H+ + Nicotinamide + 5-Phospho-alpha-D-ribose 1-diphosphate => NMN + Diphosphate  (nucleus)
   Genes: Nampt

17. Nicotinamide-nucleotide adenylyltransferase (NMNATn), EC 2.7.7.18, 2.7.7.1
   ATP + H+ + NMN => NAD+ + Diphosphate  (nucleus)
   Genes: Nmnat1

18. ATP:nicotinamide-nucleotide adenylyltransferase, nucleus (NNATn), EC 2.7.7.18, 2.7.7.1
   ATP + H+ + Nicotinate D-ribonucleotide => Deamino-NAD+ + Diphosphate  (nucleus)
   Genes: Nmnat1

19. Nicotinate nucleotide adenylyltransferase  mitochondrial (NNATm), EC 2.7.7.18, 2.7.7.1
   ATP + H+ + Nicotinate D-ribonucleotide <=> Deamino-NAD+ + Diphosphate  (mitochondria)
   Genes: Nmnat3

20. Nicotinate-nucleotide diphosphorylase (carboxylating) (NNDPR), EC 2.4.2.19
   2 H+ + 5-Phospho-alpha-D-ribose 1-diphosphate + Quinolinate => CO2 + Nicotinate D-ribonucleotide + Diphosphate  (cytosol)
   Genes: Qprt

21. Ribosylnicotinamide kinase (RNMK), EC 2.7.1.22
   ATP + N Ribosylnicotinamide => ADP + H+ + NMN  (cytosol)
   Genes: LOC100751894 or Nmrk2

22. NAD(P) transhydrogenase (THD1m), EC 1.6.1.5, 1.6.1.2
   H+ [cytosol] + NADH [mitochondria] + NADP+ [mitochondria] => H+ [mitochondria] + NAD+ [mitochondria] + NADPH [mitochondria]
   Genes: Nnt or LOC100766566

Genes: Enpp1, Enpp3, Naprt, Nadk, Cd38, Bst1, Nadsyn1, Nmnat1, Nmnat3, Nampt, Qprt, Nnmt, Pnp, LOC100751894, Nmrk2, Nnt, LOC100766566